Raloxifene Hydrochloride (part 4 of 4)
Homo sapiens, Comparative Toxicogenomics Database, MeSH D020849

- [Raloxifene Hydrochloride co-treated with Resveratrol] results in increased apoptotic process, in Breast, Cell Line, Tumor (PMID 29705353)
- Raloxifene Hydrochloride promotes the reaction [Loratadine results in increased apoptotic process], in Hep G2 Cells (PMID 37103074)
- Raloxifene Hydrochloride promotes the reaction [Loratadine results in increased apoptotic process], in Hepatocytes, Cell Line, Tumor (PMID 37103074)
- Raloxifene Hydrochloride results in decreased apoptotic process, in Aortic Valve, Cells, Cultured (PMID 27999800)
- Raloxifene Hydrochloride results in increased apoptotic process, in Urinary Bladder, Urothelium, Cell Line, Tumor (PMID 12084714)
- Raloxifene Hydrochloride results in increased apoptotic process, in Aorta, Muscle, Smooth, Vascular, Cells, Cultured (PMID 12967334)
- Raloxifene Hydrochloride results in increased apoptotic process, in Myeloid Cells, Cell Line, Tumor (PMID 16497877)
- Raloxifene Hydrochloride results in increased apoptotic process, in Breast, Cell Line, Tumor (PMID 23842642, 24481452, 29705353)
- Raloxifene Hydrochloride results in increased apoptotic process, in Liver, Cell Line, Tumor (PMID 28430601)
- Raloxifene Hydrochloride results in increased apoptotic process, in Hep G2 Cells (PMID 24481452, 37103074)
- Raloxifene Hydrochloride results in increased apoptotic process, in MCF-7 Cells (PMID 22476901)
- Raloxifene Hydrochloride results in increased apoptotic process, in HCT116 Cells (PMID 22398780)
- Raloxifene Hydrochloride results in increased apoptotic process, in Hepatocytes, Cell Line, Tumor (PMID 37103074)
- [trichostatin A co-treated with Raloxifene Hydrochloride] results in increased apoptotic process, in MCF-7 Cells (PMID 22476901)
- Raloxifene Hydrochloride affects ATP metabolic process, in MCF-7 Cells, Intracellular Space (PMID 25537862)
- [Raloxifene Hydrochloride affects ATP metabolic process] which results in decreased abundance of Adenosine Triphosphate, in MCF-7 Cells, Intracellular Space (PMID 25537862)
- [Raloxifene Hydrochloride results in increased autophagy] which results in increased autophagosome, in MCF-7 Cells (PMID 25537862)
- Raloxifene Hydrochloride results in increased autophagosome assembly, in MCF-7 Cells (PMID 25537862)
- Raloxifene Hydrochloride results in increased autophagy, in MCF-7 Cells (PMID 25537862)
- Raloxifene Hydrochloride results in decreased bone resorption, in Serum (PMID 22067277)
- Raloxifene Hydrochloride results in decreased cell chemotaxis, in Breast, Cell Line, Tumor (PMID 23842642)
- Raloxifene Hydrochloride results in decreased cell cycle, in Aorta, Muscle, Smooth, Vascular, Cells, Cultured (PMID 12967334)
- Raloxifene Hydrochloride results in decreased cell cycle, in Myeloid Cells, Cell Line, Tumor (PMID 16497877)
- Raloxifene Hydrochloride results in decreased cell cycle, in Prostate, Epithelial Cells, Cell Line (PMID 20945400)
- [Raloxifene Hydrochloride co-treated with Oxygen deficiency] results in increased cell death, in Brain, Cell Line, Tumor (PMID 33203845)
- Raloxifene Hydrochloride promotes the reaction [Arsenic Trioxide results in increased cell death], in Myeloid Cells, Cell Line, Tumor (PMID 16497877)
- Raloxifene Hydrochloride promotes the reaction [Vincristine results in increased cell death], in Myeloid Cells, Cell Line, Tumor (PMID 16497877)
- [Raloxifene Hydrochloride results in decreased cell-substrate adhesion] which results in increased cell death, in MCF-7 Cells (PMID 25537862)
- Raloxifene Hydrochloride results in increased cell death, in HCT116 Cells (PMID 12894523)
- Raloxifene Hydrochloride results in increased cell death, in Colon, Cell Line, Tumor (PMID 12894523)
- Raloxifene Hydrochloride results in increased cell death, in MCF-7 Cells (PMID 25537862)
- Raloxifene Hydrochloride results in decreased cell growth, in Pancreatic Ducts, Cell Line, Tumor (PMID 32940862)
- Raloxifene Hydrochloride results in decreased cell growth, in Hep G2 Cells (PMID 28430601)
- [Raloxifene Hydrochloride results in decreased cell growth] which results in decreased expression of BCL2 protein, in Hep G2 Cells (PMID 28430601)
- [Raloxifene Hydrochloride results in decreased cell growth] which results in decreased phosphorylation of STAT3 protein, in Hep G2 Cells (PMID 28430601)
- [Raloxifene Hydrochloride results in decreased cell growth] which results in increased cleavage of CASP3 protein, in Hep G2 Cells (PMID 28430601)
- 4-(2-phenyl-5,7-bis(trifluoromethyl)pyrazolo(1,5-a)pyrimidin-3-yl)phenol inhibits the reaction [Raloxifene Hydrochloride inhibits the reaction [TGFA protein results in increased cell migration]], in Hepatocytes, Cell Line, Tumor (PMID 35007301)
- Raloxifene Hydrochloride inhibits the reaction [TGFA protein results in increased cell migration], in Hepatocytes, Cell Line, Tumor (PMID 35007301)
- [ESR1 protein co-treated with ESR2 protein] affects the reaction [Raloxifene Hydrochloride results in decreased cell population proliferation], in Urinary Bladder, Cell Line, Tumor (PMID 22965848)
- ESR2 protein affects the reaction [Raloxifene Hydrochloride results in decreased cell population proliferation], in Pancreatic Ducts, Cell Line, Tumor (PMID 32940862)
- ESR2 protein promotes the reaction [Raloxifene Hydrochloride results in decreased cell population proliferation], in HCT116 Cells (PMID 22398780)
- [Raloxifene Hydrochloride co-treated with Loratadine co-treated with Sorafenib] results in decreased cell population proliferation, in Hep G2 Cells (PMID 37103074)
- Raloxifene Hydrochloride inhibits the reaction [Estradiol results in increased cell population proliferation], in MCF-7 Cells (PMID 24213142)
- Raloxifene Hydrochloride inhibits the reaction [Estradiol results in increased cell population proliferation], in Breast, Cells, Cultured (PMID 27163517)
- Raloxifene Hydrochloride promotes the reaction [Loratadine results in decreased cell population proliferation], in Hep G2 Cells (PMID 37103074)
- Raloxifene Hydrochloride results in decreased cell population proliferation, in Aorta, Muscle, Smooth, Vascular, Cells, Cultured (PMID 12967334)
- Raloxifene Hydrochloride results in decreased cell population proliferation, in Urinary Bladder, Urothelium, Cell Line, Tumor (PMID 16700038)
- Raloxifene Hydrochloride results in decreased cell population proliferation, in HCT116 Cells (PMID 12894523, 22398780)
- Raloxifene Hydrochloride results in decreased cell population proliferation, in Colon, Cell Line, Tumor (PMID 12894523)
- Raloxifene Hydrochloride results in decreased cell population proliferation, in Mammary Glands, Human, Cell Line, Tumor (PMID 2846159)
- Raloxifene Hydrochloride results in decreased cell population proliferation, in Urinary Bladder, Epithelial Cells, Cell Line, Tumor (PMID 17572228)
- Raloxifene Hydrochloride results in decreased cell population proliferation, in Pancreatic Ducts, Cell Line, Tumor (PMID 32940862)
- Raloxifene Hydrochloride results in decreased cell population proliferation, in Liver, Cell Line, Tumor (PMID 28430601)
- Raloxifene Hydrochloride results in decreased cell population proliferation, in Breast, Cells, Cultured (PMID 27163517)
- Raloxifene Hydrochloride results in decreased cell population proliferation, in Aortic Valve, Cells, Cultured (PMID 27999800)
- Raloxifene Hydrochloride results in decreased cell population proliferation, in Breast, Cell Line, Tumor (PMID 23842642, 24481452)
- Raloxifene Hydrochloride results in decreased cell population proliferation, in Urinary Bladder, Cell Line, Tumor (PMID 22965848)
- Raloxifene Hydrochloride results in decreased cell population proliferation, in Hep G2 Cells (PMID 37103074)
- [Raloxifene Hydrochloride results in decreased cell population proliferation] which results in decreased expression of MKI67 protein, in Breast, Cells, Cultured (PMID 27163517)
- Raloxifene Hydrochloride results in decreased cell-substrate adhesion, in MCF-7 Cells (PMID 25537862)
- 2-(2-amino-3-methoxyphenyl)-4H-1-benzopyran-4-one inhibits the reaction [Raloxifene Hydrochloride results in increased cellular metabolic process], in Fetus, Osteoblasts, Cell Line (PMID 22453024)
- Adenosine Triphosphate inhibits the reaction [Raloxifene Hydrochloride results in decreased cellular metabolic process], in MCF-7 Cells (PMID 25537862)
- AHR protein affects the reaction [Raloxifene Hydrochloride results in decreased cellular metabolic process], in Hep G2 Cells (PMID 24481452)
- BECN1 protein affects the reaction [Raloxifene Hydrochloride results in decreased cellular metabolic process], in MCF-7 Cells (PMID 25537862)
- [ESR2 protein co-treated with Raloxifene Hydrochloride] results in decreased cellular metabolic process, in MCF-7 Cells (PMID 22476901)
- ESR2 protein promotes the reaction [[trichostatin A co-treated with Raloxifene Hydrochloride] results in decreased cellular metabolic process], in MCF-7 Cells (PMID 22476901)
- [ESR2 protein results in increased susceptibility to Raloxifene Hydrochloride] which results in decreased cellular metabolic process, in HCT116 Cells (PMID 22398780)
- GPER1 protein affects the reaction [Raloxifene Hydrochloride results in increased cellular metabolic process], in Fetus, Osteoblasts, Cell Line (PMID 22453024)
- Loratadine promotes the reaction [Raloxifene Hydrochloride promotes the reaction [Sorafenib results in decreased cellular metabolic process]], in Hepatocytes, Cell Line, Tumor (PMID 37103074)
- Loratadine promotes the reaction [Raloxifene Hydrochloride promotes the reaction [Sorafenib results in decreased cellular metabolic process]], in Hep G2 Cells (PMID 37103074)
- Loratadine promotes the reaction [Raloxifene Hydrochloride results in decreased cellular metabolic process], in Hepatocytes, Cell Line, Tumor (PMID 37103074)
- Loratadine promotes the reaction [Raloxifene Hydrochloride results in decreased cellular metabolic process], in Hep G2 Cells (PMID 37103074)
- Loratadine promotes the reaction [Sorafenib promotes the reaction [Raloxifene Hydrochloride results in decreased cellular metabolic process]], in Hepatocytes, Cell Line, Tumor (PMID 37103074)
- Loratadine promotes the reaction [Sorafenib promotes the reaction [Raloxifene Hydrochloride results in decreased cellular metabolic process]], in Hep G2 Cells (PMID 37103074)
- NAD inhibits the reaction [Raloxifene Hydrochloride results in decreased cellular metabolic process], in MCF-7 Cells (PMID 25537862)
- [Raloxifene Hydrochloride co-treated with PX-866] results in decreased cellular metabolic process, in MCF-7 Cells (PMID 26660119)
- [Raloxifene Hydrochloride co-treated with Resveratrol] results in decreased cellular metabolic process, in MCF-7 Cells (PMID 29705353)
- [Raloxifene Hydrochloride co-treated with Resveratrol] results in decreased cellular metabolic process, in Breast, Cell Line, Tumor (PMID 29705353)
- Raloxifene Hydrochloride inhibits the reaction [APP protein results in decreased cellular metabolic process], in Hippocampus, Neurons, Cell Line (PMID 31583774)
- Raloxifene Hydrochloride inhibits the reaction [Estradiol results in increased cellular metabolic process], in Ovary, Cell Line, Tumor (PMID 26879975)
- Raloxifene Hydrochloride inhibits the reaction [Estradiol results in increased cellular metabolic process], in MCF-7 Cells (PMID 22476901)
- Raloxifene Hydrochloride promotes the reaction [Loratadine promotes the reaction [Sorafenib results in decreased cellular metabolic process]], in Hepatocytes, Cell Line, Tumor (PMID 37103074)
- Raloxifene Hydrochloride promotes the reaction [Loratadine promotes the reaction [Sorafenib results in decreased cellular metabolic process]], in Hep G2 Cells (PMID 37103074)
- Raloxifene Hydrochloride promotes the reaction [Loratadine results in decreased cellular metabolic process], in Hepatocytes, Cell Line, Tumor (PMID 37103074)
- Raloxifene Hydrochloride promotes the reaction [Loratadine results in decreased cellular metabolic process], in Hep G2 Cells (PMID 37103074)
- Raloxifene Hydrochloride promotes the reaction [Sorafenib promotes the reaction [Loratadine results in decreased cellular metabolic process]], in Hepatocytes, Cell Line, Tumor (PMID 37103074)
- Raloxifene Hydrochloride promotes the reaction [Sorafenib promotes the reaction [Loratadine results in decreased cellular metabolic process]], in Hep G2 Cells (PMID 37103074)
- Raloxifene Hydrochloride promotes the reaction [Sorafenib results in decreased cellular metabolic process], in Hepatocytes, Cell Line, Tumor (PMID 37103074)
- Raloxifene Hydrochloride promotes the reaction [Sorafenib results in decreased cellular metabolic process], in Hep G2 Cells (PMID 37103074)
- Raloxifene Hydrochloride results in decreased cellular metabolic process, in Breast, Cell Line, Tumor (PMID 28711499, 29705353)
- Raloxifene Hydrochloride results in decreased cellular metabolic process, in HCT116 Cells (PMID 28711499)
- Raloxifene Hydrochloride results in decreased cellular metabolic process, in Hep G2 Cells (PMID 24481452, 28430601, 37103074)
- Raloxifene Hydrochloride results in decreased cellular metabolic process, in Liver, Cell Line, Tumor (PMID 28430601)
- Raloxifene Hydrochloride results in decreased cellular metabolic process, in MCF-7 Cells (PMID 22476901, 25537862, 26660119)
- Raloxifene Hydrochloride results in decreased cellular metabolic process, in Urinary Bladder, Cell Line, Tumor (PMID 22965848)
- Raloxifene Hydrochloride results in decreased cellular metabolic process, in Hepatocytes, Cell Line, Tumor (PMID 37103074)
- Raloxifene Hydrochloride results in increased cellular metabolic process, in Fetus, Osteoblasts, Cell Line (PMID 22453024)
- Sorafenib promotes the reaction [Loratadine promotes the reaction [Raloxifene Hydrochloride results in decreased cellular metabolic process]], in Hepatocytes, Cell Line, Tumor (PMID 37103074)
- Sorafenib promotes the reaction [Loratadine promotes the reaction [Raloxifene Hydrochloride results in decreased cellular metabolic process]], in Hep G2 Cells (PMID 37103074)
- Sorafenib promotes the reaction [Raloxifene Hydrochloride promotes the reaction [Loratadine results in decreased cellular metabolic process]], in Hepatocytes, Cell Line, Tumor (PMID 37103074)
- Sorafenib promotes the reaction [Raloxifene Hydrochloride promotes the reaction [Loratadine results in decreased cellular metabolic process]], in Hep G2 Cells (PMID 37103074)
- Sorafenib promotes the reaction [Raloxifene Hydrochloride results in decreased cellular metabolic process], in Hepatocytes, Cell Line, Tumor (PMID 37103074)
- Sorafenib promotes the reaction [Raloxifene Hydrochloride results in decreased cellular metabolic process], in Hep G2 Cells (PMID 37103074)
- [trichostatin A co-treated with Raloxifene Hydrochloride] inhibits the reaction [Estradiol results in increased cellular metabolic process], in MCF-7 Cells (PMID 22476901)
- [trichostatin A co-treated with Raloxifene Hydrochloride] results in decreased cellular metabolic process, in MCF-7 Cells (PMID 22476901)
- AHR protein affects the reaction [Raloxifene Hydrochloride results in increased cysteine-type endopeptidase activity], in Breast, Cell Line, Tumor (PMID 24481452)
- Raloxifene Hydrochloride results in increased cysteine-type endopeptidase activity, in Breast, Cell Line, Tumor (PMID 24481452)
- Raloxifene Hydrochloride results in decreased DNA replication, in Urinary Bladder, Cell Line, Tumor (PMID 22965848)
- Raloxifene Hydrochloride results in increased intracellular estrogen receptor signaling pathway, in MCF-7 Cells (PMID 36513145)
- Raloxifene Hydrochloride results in increased MAPK cascade, in Aorta, Muscle, Smooth, Vascular, Cells, Cultured (PMID 12967334)
- Raloxifene Hydrochloride affects mitotic cell cycle process, in Aortic Valve, Cells, Cultured (PMID 27999800)
- [Raloxifene Hydrochloride affects mitotic cell cycle process] which results in decreased mitotic S phase, in Aortic Valve, Cells, Cultured (PMID 27999800)
- [trichostatin A co-treated with Raloxifene Hydrochloride] inhibits the reaction [[Estradiol affects mitotic cell cycle process] which results in decreased mitotic G1 phase], in MCF-7 Cells (PMID 22476901)
- Raloxifene Hydrochloride affects monocyte homeostasis, in Blood (PMID 22067277)
- [Raloxifene Hydrochloride affects monocyte homeostasis] which results in decreased monocyte proliferation, in Blood (PMID 22067277)
- ESR2 protein promotes the reaction [Raloxifene Hydrochloride results in increased necrotic cell death], in HCT116 Cells (PMID 22398780)
- Raloxifene Hydrochloride results in increased necrotic cell death, in HCT116 Cells (PMID 22398780)
- Raloxifene Hydrochloride affects nitric oxide metabolic process, in Breast, Cell Line, Tumor (PMID 29705353)
- [Raloxifene Hydrochloride affects nitric oxide metabolic process] which results in decreased abundance of Nitric Oxide, in Breast, Cell Line, Tumor (PMID 29705353)
- [Raloxifene Hydrochloride co-treated with Resveratrol] affects nitric oxide metabolic process, in MCF-7 Cells (PMID 29705353)
- [Raloxifene Hydrochloride co-treated with Resveratrol] affects nitric oxide metabolic process, in Breast, Cell Line, Tumor (PMID 29705353)
- [[Raloxifene Hydrochloride co-treated with Resveratrol] affects nitric oxide metabolic process] which results in decreased abundance of Nitric Oxide, in MCF-7 Cells (PMID 29705353)
- [[Raloxifene Hydrochloride co-treated with Resveratrol] affects nitric oxide metabolic process] which results in decreased abundance of Nitric Oxide, in Breast, Cell Line, Tumor (PMID 29705353)
- [Cholecalciferol results in increased positive regulation of response to drug] which results in increased susceptibility to Raloxifene Hydrochloride, in Musculoskeletal System (PMID 25299349)
- ESR1 protein affects the reaction [[Raloxifene Hydrochloride affects protein import into nucleus] which results in increased export of FOXO3 protein], in MCF-7 Cells (PMID 26470790)
- GPER1 protein affects the reaction [[Raloxifene Hydrochloride affects protein import into nucleus] which results in increased export of FOXO3 protein], in MCF-7 Cells (PMID 26470790)
- Raloxifene Hydrochloride affects protein import into nucleus, in MCF-7 Cells (PMID 26470790)
- [Raloxifene Hydrochloride affects protein import into nucleus] which results in increased export of FOXO3 protein, in MCF-7 Cells (PMID 26470790)
- Raloxifene Hydrochloride inhibits the reaction [[IL6 protein affects protein import into nucleus] which results in increased import of STAT3 protein], in Liver, Cell Line, Tumor (PMID 28430601)
- 3-methyladenine inhibits the reaction [Raloxifene Hydrochloride results in increased protein lipidation], in MCF-7 Cells (PMID 25537862)
- Adenosine Triphosphate inhibits the reaction [Raloxifene Hydrochloride results in increased protein lipidation], in MCF-7 Cells (PMID 25537862)
- BECN1 protein affects the reaction [Raloxifene Hydrochloride results in increased protein lipidation], in MCF-7 Cells (PMID 25537862)
- Raloxifene Hydrochloride results in increased protein lipidation, in MCF-7 Cells (PMID 25537862)
- Raloxifene Hydrochloride results in decreased protein oxidation, in Plasma (PMID 16941230)
- Raloxifene Hydrochloride affects regulation of intracellular estrogen receptor signaling pathway, in MCF-7 Cells (PMID 26865669)
- G3BP1 protein affects the reaction [Raloxifene Hydrochloride affects the reaction [Oxygen deficiency results in increased stress granule assembly]], in Brain, Cell Line, Tumor (PMID 33203845)
- Raloxifene Hydrochloride affects the reaction [Oxygen deficiency results in increased stress granule assembly], in Brain, Cell Line, Tumor (PMID 33203845)
- Raloxifene Hydrochloride affects the reaction [Oxygen deficiency results in increased stress granule assembly], in Brain, Tumor Cells, Cultured (PMID 33203845)
- [Raloxifene Hydrochloride affects the reaction [Oxygen deficiency results in increased stress granule assembly]] which affects the phosphorylation of EIF2S1 protein, in Brain, Cell Line, Tumor (PMID 33203845)
- [Raloxifene Hydrochloride affects the reaction [Oxygen deficiency results in increased stress granule assembly]] which affects the phosphorylation of RPS6 protein, in Brain, Cell Line, Tumor (PMID 33203845)
- [Raloxifene Hydrochloride affects the reaction [Oxygen deficiency results in increased stress granule assembly]] which affects translation, in Brain, Cell Line, Tumor (PMID 33203845)
- G3BP1 protein affects the reaction [Raloxifene Hydrochloride results in decreased stress granule disassembly], in Brain, Cell Line, Tumor (PMID 33203845)
- Raloxifene Hydrochloride results in decreased stress granule disassembly, in Brain, Cell Line, Tumor (PMID 33203845)
- Raloxifene Hydrochloride results in decreased stress granule disassembly, in Brain, Tumor Cells, Cultured (PMID 33203845)
- [Raloxifene Hydrochloride results in decreased stress granule disassembly] which affects the phosphorylation of EIF2S1 protein, in Brain, Cell Line, Tumor (PMID 33203845)
- [Raloxifene Hydrochloride results in decreased stress granule disassembly] which affects the phosphorylation of RPS6 protein, in Brain, Cell Line, Tumor (PMID 33203845)
- [Raloxifene Hydrochloride results in decreased stress granule disassembly] which affects translation, in Brain, Cell Line, Tumor (PMID 33203845)
- Raloxifene Hydrochloride affects viral life cycle (PMID 22889955)
- Raloxifene Hydrochloride results in decreased viral life cycle, in Nose, Epithelial Cells, Cells, Cultured (PMID 26684252)
- Raloxifene Hydrochloride results in decreased viral translation, in HEK293 Cells (PMID 31964466)
- Raloxifene Hydrochloride results in decreased wound healing, spreading of cells, in Liver, Cell Line, Tumor (PMID 28430601)
- Raloxifene Hydrochloride results in decreased wound healing, spreading of cells, in Breast, Cell Line, Tumor (PMID 23842642)
- Raloxifene Hydrochloride results in decreased xenobiotic glucuronidation, in Microsomes, Liver (PMID 27071666)
- Raloxifene Hydrochloride results in decreased xenobiotic glucuronidation, in Intestines, Microsomes (PMID 27071666)
- [Raloxifene Hydrochloride results in decreased xenobiotic glucuronidation] which results in decreased glucuronidation of mono-(2-ethylhexyl)phthalate, in Microsomes, Liver (PMID 27071666)
- [Raloxifene Hydrochloride results in decreased xenobiotic glucuronidation] which results in decreased glucuronidation of mono-(2-ethylhexyl)phthalate, in Intestines, Microsomes (PMID 27071666)
